lip prot

Organism: Plasmodium falciparum 3D7
Source: Malaria Parasite Metabolic Pathways (MPMP)

Roles in the map and the genes that fill them:
- PF3D7_0621000
